MNXR180105: TR_met979_c_r

Reaction: 1D-myo-inositol 1,2,3,4,5-pentakisphosphate [side 1] = 1D-myo-inositol 1,2,3,4,5-pentakisphosphate [side 2]
Mass and charge balanced. Transport between compartments.
Compounds:
- 1D-myo-inositol 1,2,3,4,5-pentakisphosphate (MNXM733901; chebi:177294), C6H7O21P5, charge -10, SMILES O=P([O-])([O-])O[C@@H]1[C@@H](OP(=O)([O-])[O-])[C@H](OP(=O)([O-])[O-])[C@@H](O)[C@H](OP(=O)([O-])[O-])[C@@H]1OP(=O)([O-])[O-]

The same reaction in each source database:
- ModelSEED rxn32135 (TR_met979_c_r): Inositol 1,2,3,5,6-pentakisphosphate [inside] = Inositol 1,2,3,5,6-pentakisphosphate [outside]
